Ttc14 (MGI:MGI:1914370)
Organism: Mus musculus
Type: Gene Ontology causal activity model

Annotated activities:
- Ttc14 has no recorded biological process [GO_REF:0000015]
- Ttc14 has protein binding; input Eef1a1 [PMID 21689717]
Other statements:
- Ttc14 has no recorded location [GO_REF:0000015]